Reaction: H2O + L-Cysteinylglycine <-> Glycine + L-Cysteine (SABIO-RK)

Arabidopsis thaliana: leucyl aminopeptidase (EC 3.4.11.1).
  - H2O + L-Cysteinylglycine => Glycine + L-Cysteine; rate law Michaelis-Menten; recombinant; pH 8, 37 °C; kcat/Km(L-Cysteinylglycine) 8.25e+04 M^-1 s^-1, concentration(L-Cysteinylglycine) 5e-05 to 0.008 M, concentration(unknown compound) 0.00067 mg/ml, kcat 107.3 ± 14.23 s^-1, concentration(Mn2+) 0.0001 M, Km(L-Cysteinylglycine) 0.0013 ± 0.0005 M
Bos taurus: leucyl aminopeptidase (EC 3.4.11.1), LAP3 (P00727). Source: New role for leucyl aminopeptidase in glutathione turnover (PMID 14583094).
  - H2O + L-Cysteinylglycine => Glycine + L-Cysteine; tissue lens; cofactor Mn2+; pH 6.9, 25 °C; Km(L-Cysteinylglycine) 0.00042 ± 4.8e-05 M, concentration(L-Cysteinylglycine) 0.0002 to 0.0012 M, kcat 56.67 ± 5.833 s^-1, concentration(Mn2+) 0.0002 M
  - L-Cysteinylglycine + H2O => L-Cysteine + Glycine; tissue lens; cofactor Mn2+; pH 7.4, 25 °C; concentration(L-Cysteinylglycine) 0.0002 to 0.0012 M, concentration(Mn2+) 0.0002 M, Km(L-Cysteinylglycine) 0.00057 ± 5.7e-05 M, kcat 100 ± 2.5 s^-1
  - H2O + L-Cysteinylglycine => Glycine + L-Cysteine; tissue lens; cofactor Mn2+; pH 8.3, 25 °C; kcat 118.3 ± 2.5 s^-1, Km(L-Cysteinylglycine) 0.00059 ± 1.2e-05 M, concentration(Mn2+) 0.0002 M, concentration(L-Cysteinylglycine) 0.0002 to 0.0012 M
Escherichia coli: PepB aminopeptidase (EC 3.4.11.23), pepB (P37095). Source: Purification and characterization of aminopeptidase B from Escherichia coli K-12 (PMID 11515538).
  - L-Cysteinylglycine + H2O => Glycine + L-Cysteine; cofactor Mn2+; rate law Michaelis-Menten; recombinant; pH 7.5, 37 °C; concentration(Mn2+) 0.001 M, Km(L-Cysteinylglycine) 0.0078 M, kcat 178.3 s^-1, kcat/Km(L-Cysteinylglycine) 2.333e+04 M^-1 s^-1, concentration(L-Cysteinylglycine) 0 to 0.0005 M
Homo sapiens: cytosol nonspecific dipeptidase (EC 3.4.13.18), CNDP2 (Q96KP4). Source: Dug1p Is a Cys-Gly peptidase of the gamma-glutamyl cycle of Saccharomyces cerevisiae and represents a novel family of Cys-Gly peptidases (PMID 19346245).
  - H2O + L-Cysteinylglycine => L-Cysteine + Glycine; cofactor Mn2+; recombinant; pH 8, 30 °C; concentration(Mn2+) 5e-05 M, concentration(L-Cysteinylglycine) 5e-05 to 0.005 M, kcat 247.8 ± 30.3 s^-1, concentration(unknown compound) 0.00033 mg/ml, Km(L-Cysteinylglycine) 0.0006 ± 0.0001 M
Raphanus sativus: Dipeptidases (EC 3.4.13). Source: Purification and characterization of dipeptidase hydrolyzing L-cysteinylglycine from radish cotyledon (PMID 18071263).
  - H2O + L-Cysteinylglycine => L-Cysteine + Glycine; tissue cotyledon; pH 8; specific enz. activity 7.32e-06 katal g^-1, concentration(L-Cysteinylglycine) 0 to 0.005 M, Km(L-Cysteinylglycine) 0.00151 M
Rattus norvegicus: membrane alanyl aminopeptidase (EC 3.4.11.2), Anpep (P15684). Source: Glutathione-degrading enzymes of microvillus membranes (PMID 6122685).
  - L-Cysteinylglycine + H2O => L-Cysteine + Glycine; tissue kidney; pH 8, 37 °C; Km(L-Cysteinylglycine) 0.0025 M, Vmax 0.000115 mol s^-1 g^-1
Saccharomyces cerevisiae: Dipeptidases (EC 3.4.13), DUG1 (P43616). Source: Dug1p Is a Cys-Gly peptidase of the gamma-glutamyl cycle of Saccharomyces cerevisiae and represents a novel family of Cys-Gly peptidases (PMID 19346245).
  - L-Cysteinylglycine + H2O => Glycine + L-Cysteine; cofactor Mn2+; recombinant; pH 8, 30 °C; Km(L-Cysteinylglycine) 0.0004 ± 0.0001 M, kcat 86.5 ± 7.4 s^-1, concentration(unknown compound) 0.00033 mg/ml, concentration(Mn2+) 2e-05 M, concentration(L-Cysteinylglycine) 5e-05 to 0.005 M
  - L-Cysteinylglycine + H2O => L-Cysteine + Glycine; cofactor Zn2+; recombinant; pH 8, 30 °C; Km(L-Cysteinylglycine) 0.0008 ± 0.0001 M, kcat 76.9 ± 5.1 s^-1, concentration(L-Cysteinylglycine) 0.00025 to 0.005 M, concentration(Zn2+) 0.0002 M, concentration(unknown compound) 0.00066 mg/ml
Treponema denticola: Aminopeptidases (EC 3.4.11). Source: A 52-kDa leucyl aminopeptidase from treponema denticola is a cysteinylglycinase that mediates the second step of glutathione metabolism (PMID 18482986).
  - L-Cysteinylglycine + H2O => Glycine + L-Cysteine; activated by Mn2+; recombinant; pH 7.3, 37 °C; kcat/Km(L-Cysteinylglycine) 1.367e+05 M^-1 s^-1, Km(L-Cysteinylglycine) 0.00044 M, concentration(unknown compound) 0.005 mg/ml, concentration(Mn2+) 0.0002 M, concentration(L-Cysteinylglycine) 0 to 0.003 M, kcat 60 s^-1
  - L-Cysteinylglycine + H2O => Glycine + L-Cysteine; activated by Mn2+; recombinant; pH 8, 37 °C; kcat/Km(L-Cysteinylglycine) 1.1e+05 M^-1 s^-1, concentration(Mn2+) 0.0002 M, kcat 43.33 s^-1, concentration(L-Cysteinylglycine) 0 to 0.003 M, Km(L-Cysteinylglycine) 0.00039 M
  - L-Cysteinylglycine + H2O => L-Cysteine + Glycine; activated by Mn2+; pH 7.3, 37 °C; concentration(Mn2+) 0.0002 M, kcat 46.67 s^-1, Km(L-Cysteinylglycine) 0.00048 M, concentration(L-Cysteinylglycine) 0 to 0.003 M